ERCC4 may serve as an important regulatory factor for the upregulation of PD-L1 expression induced by DNA damage signals and DDR defects
ERCC4: a potential regulatory factor in inflammatory bowel disease and inflammation-associated colorectal cancer. Runjie Shi, et al. Front Endocrinol (Lausanne). 2024;15(NA). PMC10954797, F4

ERCC4 may serve as an important regulatory factor for the upregulation of PD-L1 expression induced by DNA damage signals and DDR defects. DNA damage and repair signals can induce the expression of PD-L1 mRNA, which depends on the activity of the ATM-ATR/CHK1 signaling pathway, while DDR defects may be associated with the upregulation of PD-L1 induced by DSBs. In the case of immune response, external stimuli such as DNA damage can activate the downstream STAT1/3-IRF through the ATM-ATR/CHK1 signaling pathway, which is crucial for the production of PD-L1 mRNA that can be activated at the transcriptional level. p53 may be involved in the process of DNA repair after cellular DNA damage through its mediation of ERCC4. Meanwhile, immune cells induced by inflammation (including large amounts of ROS from oxidative stress), such as CD8+ T cells, can secrete large amounts of pro-inflammatory cytokines and participate in the regulation pathway of PD-L1 by activating the ATM-ATR/CHK1 signaling pathway

Text mining of the figure suggests these Homo sapiens genes: ATM, ATR, ERCC4
